EGFR-Dependent Extracellular Matrix Protein Interactions Might Light a Candle in Cell Behavior of Non-Small Cell Lung Cancer
EGFR-Dependent Extracellular Matrix Protein Interactions Might Light a Candle in Cell Behavior of Non-Small Cell Lung Cancer. Sarah Sayed Hassanein, et al. Front Oncol. 2021;11:766659. PMC8714827, F4

ECM proteins and integrins regulate EGFR signaling pathways in lung cancer. The crosstalk between EGFR and integrins includes many signaling pathways: (A) ligand-independent pathway, where integrins can biochemically bind to EGFR leading to its activation. EGFR can interact with integrins via forming a multimeric complex (Src, FAK, and the adaptor protein p130Cas), leading to cell survival and proliferation, (B) ligand-dependent pathway, where integrin clustering enhances EGFR signaling cascades upon EGFR ligand binding, resulting in enhancing Akt, ERK, and Ras signaling pathways, and (C) integrin trafficking controls the membrane expression of EGFR. Blue arrows for stimulation; dashed red arrows for cellular effect, and red “T” sign for inhibition.

Automatic matches of the figure's words to Mus musculus gene names (unchecked): Egfr, Src, ras
